N,N-dimethylaniline
Rattus norvegicus, Comparative Toxicogenomics Database, MeSH C015157

Effects on cell and tissue processes:
- [1,2-bis(2,4,6-tribromophenoxy)ethane affects cellular metabolic process] which results in increased abundance of N,N-dimethylaniline, in Serum (PMID 38969211)
